Enzyme: perakine reductase
EC 1.1.1.317
Class: Oxidoreductases > Acting on the CH-OH group of donors > With NAD+ or NADP+ as acceptor
Systematic name: raucaffrinoline:NADP+ oxidoreductase

Reaction:
* raucaffrinoline + NADP+ = perakine + NADPH + H+

Reactions in KEGG:
* Raucaffrinoline + NADP+ <=> Perakine + NADPH + H+ (R09806)

Substrates:
* raucaffrinoline; NADP+

Products:
* perakine; NADPH; H+

Comment:
* The biosynthesis of raucaffrinoline from perakine is a side route of the ajmaline biosynthesis pathway. The enzyme is a member of the aldo-keto reductase enzyme superfamily from higher plants.

Orthologs:
* perakine reductase (PR, K19639)

History:
* EC 1.1.1.317 created 2011

References:
* Sun L et al. Purification, cloning, functional expression and characterization of perakine reductase: the first example from the AKR enzyme family, extending the alkaloidal network of the plant Rauvolfia. Plant Mol Biol 67:455-67 (2008) PMID:18409028
* Rosenthal C et al. Expression, purification, crystallization and preliminary X-ray analysis of perakine reductase, a new member of the aldo-keto reductase enzyme superfamily from higher plants. Acta Crystallogr Sect F Struct Biol Cryst Commun 62:1286-9 (2006) PMID:17142919
